Organism: Homo sapiens
Type: enzyme
Location: Cell membrane; Multi-pass membrane protein
General function: Involved in G-protein coupled receptor protein signaling pathway
Specific function: This is one of the several different receptors for 5- hydroxytryptamine (serotonin), a biogenic hormone that functions as a neurotransmitter, a hormone, and a mitogen. The activity of this receptor is mediated by G proteins that inhibit adenylate cyclase activity
Domains: 7tm_1 (PF00001)

Associated metabolites:
Sumatriptan; Serotonin; N-Desmethyleletriptan (PMID 11752352, 10193663, 15821444, 11513839, 12498013, 11152011); Ziprasidone (PMID 14728084, 11910268, 7562537, 11132243, 10516958); Cabergoline (PMID 18691132, 10641988); Ropinirole (PMID 18691132); Zolmitriptan (PMID 10463324, 10563228, 11752352, 10844127, 11513839, 11594437, 15096229, 20407761, 9859690, 9399012); Dihydroergotamine (PMID 11752352, 9605573, 1379707, 1324091, 12558771, 1407010, 14744615); Pramipexole (PMID 18691132, 10641988); Lisuride (PMID 18691132); Ergotamine (PMID 12558771, 8384716, 1407010, 14504136, 1646776); Apomorphine (PMID 18691132); Almotriptan (PMID 10193663, 11134654, 11642004, 11752352); Naratriptan (PMID 10563228, 11897116, 8741180, 11752352, 12010764, 14725972, 14728705, 20687618, 10410185, 11152011, 12463278, 16389295); Rizatriptan (PMID 11752352, 9127118, 8904614, 9056052, 11487512, 15821444, 12093318, 12269863, 15056946); Frovatriptan (PMID 11752352, 11735616, 12028320, 11152011, 10883409, 15185063, 15311727, 9700983, 18360605, 15342617, 12028322); Pergolide (PMID 18691132, 10641988); Bromocriptine (PMID 18691132, 10641988); Aripiprazole (PMID 17848919); Paliperidone (PMID 11132243); Yohimbine (PMID 10611634)

Gene Ontology:
Component: cell part; integral to membrane; intrinsic to membrane; membrane part
Process: g-protein coupled receptor protein signaling pathway; signaling; signaling pathway; cell surface receptor linked signaling pathway

References:
PMID 15489334, PMID 16710414, PMID 10391209, PMID 1565658, PMID 1652050

Protein: 5-hydroxytryptamine receptor 1D (gene HTR1D, UniProt P28221, HMDBP02944, locus 1p36.3-p34.3); also called 5-HT-1D, 5-HT-1D-alpha, 5-HT1D, Serotonin receptor 1D